Rab24 (MGI:MGI:105065)
GO-CAM causal activity model. Organism: Mus musculus.

Annotated activities:
- Rab24 has protein binding; input Srpx [physical interaction: PMID 19368996]
Other statements:
- Rab24 (located in autophagosome) [direct assay: PMID 19368996]
- Rab24 (located in mitochondrion) [high throughput direct assay: PMID 18614015]